MNXR135238: donor:hydrogen-peroxide oxidoreductase

Reaction: H2O2 + Donor = Acceptor + 2 H2O
Not balanced or not checked.
Compounds:
- H2O2 (MNXM732620; chebi:16240), H2O2, charge 0, SMILES [H]OO[H]
- Donor (MNXM8562; seedM:cpd11850)
- Acceptor (MNXM8975; keggC:C00028)
- H2O (WATER; mnx:WATER), H2O, charge 0, SMILES [H]O[H]
EC numbers: 1.11.1.16 (versatile peroxidase); 1.11.1.21 (catalase peroxidase); 1.11.1.7 (peroxidase)

The same reaction in each source database:
- ModelSEED rxn06406 (donor:hydrogen-peroxide oxidoreductase; R03532): H2O2 + Donor = 2 H2O + Oxidized donor
